Relations of Homo sapiens SCML2 in Comparative Toxicogenomics Database, through Pathway Commons
Gene-to-gene relations here were derived automatically, often by joining two papers through a shared chemical. They need not mean that one gene acts on the other.

SCML2 has its state changed by OGA.
SCML2 is affected by 2,3,7,8-tetrachlorodibenzodioxine [PMID 21632981, 22574217, 32109520]; FR900359 [PMID 37730182]; Selenium [PMID 19244175]; all-trans-retinoic acid [PMID 33167477]; aristolochic acid A [PMID 33212167]; beauvericin [PMID 32407736]; benzo[a]pyrene [PMID 27901495, 30157460]; caffeine [PMID 35688186]; calcitriol [PMID 21592394]; cyclosporin A [PMID 21632981]; dicrotophos [PMID 28302478]; enniatin [PMID 32407736]; enzyme inhibitor [PMID 23301498]; gold molecular entity [PMID 34973136]; leflunomide [PMID 28988120]; paracetamol [PMID 22230336, 33387578]; potassium chromate [PMID 22714537]; quercetin [PMID 21632981]; sodium arsenite [PMID 17879257]; testosterone [PMID 21592394]; valproic acid [PMID 29154799].